# 5'-Dehydroadenosine
KEGG compound C11500

Properties
* Formula: C10H11N5O4
* Exact mass: 265.0811
* Mol weight: 265.23

Reactions
* Adenosine + Oxygen <=> 5'-Dehydroadenosine + Hydrogen peroxide (R05696, EC 1.1.3.39)
* 5'-Dehydroadenosine + Oxygen + H2O <=> 9-Riburonosyladenine + Hydrogen peroxide (R05697, EC 1.1.3.39)

Cross-references
* PubChem: 13670
* ChEBI: 1958
* NIKKAJI: J544.441A
